Enhancing the Therapeutic Potential of Mesenchymal Stromal Cell-Based Therapies with an Anti-Fibrotic Agent for the Treatment of Chronic Kidney Disease
Enhancing the Therapeutic Potential of Mesenchymal Stromal Cell-Based Therapies with an Anti-Fibrotic Agent for the Treatment of Chronic Kidney Disease. Yifang Li, et al. Int J Mol Sci. 2022 Jun;23(11):6035. PMC9181689, F2

Fibroblast-to-myofibroblast transition during fibrogenesis, a key event in renal fibrogenesis. Following tissue injury, resident macrophages secrete cytokines such as TNF-α, IL-1β and IL-6 to promote infiltration of more immune cells (such as macrophages and neutrophils). Macrophages also release TGF-β1 and ACE, which convert Ang I to Ang II, both of which are pro-fibrotic factors that directly promote fibroblast-to-myofibroblast transformation, via a Smad-dependent pathway. Furthermore, the balance between the matrix-degrading MMPs and their inhibitors, TIMPs, is dysregulated, leading to impaired ECM turnover. In summary, the excessive matrix deposition observed in fibrotic kidneys results from a combination of overproduction of ECM proteins and defective ECM degradation.

Candidate Homo sapiens genes, from OCR of the figure and alias matching: TNF, IL1B, ACE, SMAD7
